Curated chemical-gene interactions, Comparative Toxicogenomics Database
Organism: Xenopus laevis

Effects on cell and tissue processes:
- the compound inhibits the reaction [Atrazine affects digestive tract morphogenesis], in Embryo, Nonmammalian, Intestines (PMID 38369735)

Compound: Acetylcysteine (MeSH D000111)
